Complex: C-C chemokine receptor type 2
Organism: Homo sapiens
Source: CORUM
Cell line: HEK-293T cells
Purification: bioluminescence resonance energy transfer
Reference: PMID 19758998
The chemokine receptor CCR2 is expressed abundantly on the so-called “inflammatory” subset of blood monocytes. It is also expressed on, and functions in, other immune/inflammatory cell types such as dendritic cells and memory Th1 cells. CCR2 is a G protein-coupled receptor that binds multiple ligands, known as macrophage chemoattractant proteins, including CCL2 (MCP-1), CCL8 (MCP-2), CCL7 (MCP- 3), and CCL13 (MCP-4). CCR2 is considered to be the exclusive receptor for MCP-1 (PMID: 20360402).
Synonyms: CCR2 homomer
Functions: chemotaxis; G protein-coupled receptor signaling pathway; chemokine-mediated signaling pathway
Disease: CCR2 and CCR5 modulate functions of monocytes/macro- phages and Th1 cells as well as nonimmune cells and are both involved in the pathogenesis of animal models of rheumatoid arthritis (RA), Crohn’s disease (CD), transplant rejection, atherosclerosis, and accelerated intimal hyperplasia (AIH) (PMID: 20360402).

Subunits (1):
- CCR2 (C-C motif chemokine receptor 2): C-C chemokine receptor type 2
